SKP1: innate immunity interactions
Curated in InnateDB. Organism: Homo sapiens.

- CUL1 physically associates with SKP1 (physical association). anti tag coimmunoprecipitation, epithelial cell, embryonic kidney cell line, PMID 21145461
- NEDD8 physically associates with SKP1 (physical association). anti tag coimmunoprecipitation, epithelial cell, embryonic kidney cell line, PMID 21145461
- RNF2 (RING1B) physically associates with SKP1 (physical association). anti bait coimmunoprecipitation, epithelial cell, prostate gland, PMID 24457600
- SUZ12 physically associates with SKP1 (physical association). anti bait coimmunoprecipitation, epithelial cell, prostate gland, PMID 24457600